FTMT (Homo sapiens): relations recorded in Comparative Toxicogenomics Database
Pathway Commons computed the links between genes from records about chemicals. Many just mean that two genes share a chemical or a treatment in the cited papers.

FTMT changes the state of APP [PMID 15993987, 21616139]; CASP3 [PMID 21616139, 27916511, 31678598]; EGLN1 [PMID 16649251, 21616139]; FEN1 [PMID 20622253, 21616139]; FTH1 [PMID 17070541, 21616139]; FTL [PMID 12644586, 21616139]; FXN [PMID 16911956, 21616139]; HBA1 [PMID 21616139]; HBA2 [PMID 21616139]; HDAC8 [PMID 16681389, 21616139]; IFNG [PMID 15799959, 21616139]; NEIL1 [PMID 20622253, 21616139]; NEIL2 [PMID 20622253, 21616139]; PARP1 [PMID 21616139, 31678598]; POLB [PMID 20622253, 21616139]; SLC40A1 [PMID 20655381, 21616139]; TF [PMID 2039817, 8782865, 11193083, 15214510, 16564538, 16631400 and 8 more].
FTMT controls production of FREE Fe [PMID 21616139]; Iron [PMID 21616139].
FTMT has its expression controlled by SHC1 [PMID 21616139].
FTMT has its state changed by ABCB1 [PMID 12644586, 15861398]; ABCG2 [PMID 12644586, 19232821]; AKR1B1 [PMID 12644586, 37257577]; B2M [PMID 12644586, 16841247]; CP [PMID 12644586, 20801540]; FTH1 [PMID 12644586]; FXN [PMID 12644586, 16120311]; HAMP [PMID 12644586, 16460831, 16648237]; HFE [PMID 10085150, 12393473, 12644586, 16823846, 16841247, 16877869 and 3 more]; HMOX1 [PMID 12644586, 15602829, 19136476]; MT2A [PMID 12644586, 21328412]; NGB [PMID 12644586, 19154338]; SLC11A2 [PMID 12220667, 12388109, 12644586, 16039939, 16841247, 22666436 and 2 more]; SLC22A4 [PMID 12644586, 37453608]; SLC22A5 [PMID 12644586, 37453608]; SLC29A4 [PMID 12644586, 37453608]; SLC39A8 [PMID 12644586, 22898811]; SLC9A1 [PMID 12644586]; SOD1 [PMID 12644586, 16272461]; SOD2 [PMID 12644586, 18760346]; TF [PMID 2308257, 8782865, 11335103, 12644586, 16988841]; TFRC [PMID 12644586, 17091493, 17101452, 24964743, 34648132]; TMPRSS6 [PMID 12644586, 19820698, 19820699]; TNF [PMID 12644586, 16793930].
FTMT is affected by Arsenic Trioxide [PMID 20458559]; CGP 52608 [PMID 28238834]; Delta(9)-tetrahydrocannabinol [PMID 18454173]; FREE Fe; Iron; Resveratrol [PMID 23557933]; Rosiglitazone [PMID 19556978]; aflatoxin B1 [PMID 27153756]; benzo[a]pyrene [PMID 27901495]; desferrioxamine B [PMID 12644586]; diallyl trisulfide [PMID 21616139]; doxorubicin [PMID 12644586]; menadione [PMID 12644586]; paraquat [PMID 12644586]; razoxane [PMID 12644586]; sodium arsenite [PMID 29301061]; titanium dioxide [PMID 34973136]; valproic acid [PMID 29154799].
FTMT is in a complex with FTL; RORA.